Alternans (cpd22367) in ModelSEED biochemistry

formula C24H40O21R2, charge 0; SMILES *O[C@H]1O[C@H](CO[C@H]2O[C@H](CO)[C@@H](O)[C@H](O[C@H]3O[C@H](CO[C@H]4O[C@H](CO)[C@@H](O)[C@H](O*)[C@H]4O)[C@@H](O)[C@H](O)[C@H]3O)[C@H]2O)[C@@H](O)[C@H](O)[C@H]1O

Synonyms: an alternan

MetaCyc Alternans

Formed in:
- Sucrose + Alpha-D-Glucans <=> Alternans (rxn17518, EC 2.4.1.140)
- Sucrose + Alpha-D-Glucans <=> D-Fructose + Alternans (rxn57351)